Regulon: NagQ regulon
Organism: Rhizobium leguminosarum bv. viciae 3841
Source: RegPrecise 3
Regulator type: Transcription factor
Regulation mode: repressor
Size: 2 genes in 1 operons
Method: comparative genomics reconstruction; positions are relative to the first gene's start codon
Biological process: N-acetylglucosamine utilization
Effector: N-acetylglucosamine
Regulator family: GntR/Others
Regulator locus tag: RL3361
Regulog: NagQ - Rhizobiales

Regulated operons:
- nagK-nagQ. Site: AATGCCAAAAAAATACCA at -187 (score -1.5). Genes: nagK (RL3360): N-acetylglucosamine kinase of eukaryotic type (EC 2.7.1.59); nagQ (RL3361): Transcriptional regulator of N-Acetylglucosamine utilization, GntR family.
